# SH3-domain binding protein 5
KEGG ortholog K23739
Symbol: SH3BP5

Functional classification:
- KEGG Orthology (KO) > Brite Hierarchies > Protein families: signaling and cellular processes > Domain-containing proteins not elsewhere classified
- Domain-containing proteins not elsewhere classified > Src homology (SH) domain-containing proteins > SH3 domain binding proteins

Genes in model organisms:
- Homo sapiens (human): SH3BP5L, SH3BP5
- Mus musculus (house mouse): Sh3bp5, Sh3bp5l
- Drosophila melanogaster (fruit fly): pcs
- Caenorhabditis elegans (nematode): rei-2
- Rattus norvegicus (rat): Sh3bp5, Sh3bp5l
- Danio rerio (zebrafish): sh3bp5la, sh3bp5b, sh3bp5a, sh3bp5lb

Cross-references:
- GO: 0017124 0017112

References:
- Matsushita M et al. Identification and characterization of a novel SH3-domain binding protein, Sab, which preferentially associates with Bruton's tyrosine kinase (BtK). Biochem Biophys Res Commun 245:337-43 (1998) PMID:9571151
